MNXR205198: reaction in the MetaNetX namespace

Reaction: CMP + GT3 = CMP-N-acetyl-beta-neuraminate + Ganglioside GD3 (d18:1/12:0)
Not balanced or not checked.
Compounds:
- CMP (MNXM1103302; chebi:60377), C9H12N3O8P, charge -2, SMILES NC1=NC(=O)N([C@@H]2O[C@H](COP(=O)([O-])[O-])[C@@H](O)[C@H]2O)C=C1
- GT3 (MNXM1564009; vmhM:gt3_hs), C64H104N4O37*, charge -3, SMILES [*]C(=O)N[C@@H](CO[C@@H]1O[C@H](CO)[C@@H](O[C@@H]2O[C@H](CO)[C@H](O)[C@H](O[C@]3(C(=O)[O-])C[C@H](O)[C@@H](NC(C)=O)C([C@H](O)[C@@H](CO)O[C@]4(C(=O)[O-])C[C@H](O)[C@@H](NC(C)=O)C([C@H](O)[C@@H](CO)O[C@]5(C(=O)[O-])C[C@H](O)[C@@H](NC(C)=O)C([C@H](O)[C@H](O)CO)O5)O4)O3)[C@H]2O)[C@H](O)[C@H]1O)[C@H](O)/C=C/CCCCCCCCCCCCC
- CMP-N-acetyl-beta-neuraminate (MNXM1103953; chebi:57812), C20H29N4O16P, charge -2, SMILES CC(=O)N[C@H]1[C@H]([C@H](O)[C@H](O)CO)O[C@](OP(=O)([O-])OC[C@H]2O[C@@H](N3C=CC(N)=NC3=O)[C@H](O)[C@@H]2O)(C(=O)[O-])C[C@@H]1O
- Ganglioside GD3 (d18:1/12:0) (MNXM1371867; hmdb:HMDB0004911), C64H113N3O29, charge 0, SMILES CCCCCCCCCCCCC/C=C/[C@@H](O)[C@H](CO[C@@H]1O[C@H](CO)[C@@H](O[C@@H]2O[C@H](CO)[C@H](O)[C@H](O[C@]3(C(=O)O)C[C@H](O)[C@@H](NC(C)=O)C([C@H](O)[C@@H](CO)O[C@]4(C(=O)O)C[C@H](O)[C@@H](NC(C)=O)C([C@H](O)[C@H](O)CO)O4)O3)[C@H]2O)[C@H](O)C1O)NC(=O)CCCCCCCCCCC

The same reaction in each source database:
- VMH HMR_0855: CMP-N-acetyl-beta-neuraminate(2-) + GD3 => h + CMP + GT3
- VMH ST8SIA51g: CMP-N-acetyl-beta-neuraminate(2-) + GD3 => h + CMP + GT3
